MNXR123330: reaction in the MetaNetX namespace

Reaction: 3,4,4-trihydroxy-5-phosphooxypentan-2-one = 3-hydroxy-2,4-dioxopentyl phosphate + H2O
Mass and charge balanced.
Compounds:
- 3,4,4-trihydroxy-5-phosphooxypentan-2-one (MNXM14469; metacycM:CPD0-2468), C5H9O8P, charge -2, SMILES CC(=O)C(O)C(O)(O)COP(=O)([O-])[O-]
- 3-hydroxy-2,4-dioxopentyl phosphate (MNXM36480; chebi:84359), C5H7O7P, charge -2, SMILES CC(=O)C(O)C(=O)COP(=O)([O-])[O-]
- H2O (WATER; mnx:WATER), H2O, charge 0, SMILES [H]O[H]

The same reaction in each source database:
- MetaCyc RXN0-6720: 3-hydroxy-2,4-dioxopentyl phosphate + H2O <=> 3,4,4-trihydroxy-5-phosphooxypentan-2-one
- ModelSEED rxn45804: H2O + 3-hydroxy-2,4-pentadione-5-phosphate = 3,4,4-trihydroxy-2-pentanone-5-phosphate
